bepafant
Homo sapiens, Comparative Toxicogenomics Database, MeSH C063964

Interactions in context:
- bepafant inhibits the reaction [lipopolysaccharide, Escherichia coli O111 B4 results in increased expression of PLA2G7 mRNA] (PMID 21432021)
- bepafant inhibits the reaction [Platelet Activating Factor results in increased expression of PLA2G7 mRNA] (PMID 21432021)
